Data on one enzyme class from the literature (BRENDA) (part 1 of 19)
Reaction: specific for a P1 residue that is hydrophobic, and P1' variable, but often Pro

Enzyme: EC 3.4.23.16: HIV-1 retropepsin.
Class: Hydrolases > Acting on peptide bonds (peptidases) > Aspartic endopeptidases
Synonyms: CRF01_AE protease, Gag protease, HIV aspartyl protease, HIV PR, HIV-1 aspartyl protease, HIV-1 PR, HIV-1 protease, HIV-1 proteinase, HIV-1PR, HIVPR, human immunodeficiency virus 1 retropepsin, human immunodeficiency virus type 1 protease, human immunodeficiency virus type I protease, More, PR, PR1, retropepsin, retroproteinase
Protein:
- Human immunodeficiency virus 1, Human immunodeficiency virus 1 IIIb [Stebbins 1994, Hellen 1994, von der Helm 1994, Meek 1994, Ringe 1994, Lin 1994, Tomasselli 1994, Vacca 1994, Schramm 1993, Athauda 1993, Friedman 1993, Blundell 1990, Hui 1993, Yamazaki 1994, Kim 1994, Mildner 1994, Beck 2002, Ridky 1998, Swairjo 1998, Komai 1997, Louis 1998, Ermolieff 1997, Haneda 2000, Todd 1998, Silva 1996]
- further papers [Hong 1998a, Ermolieff 1998, Grobelny 1997, Short 2000, Porter 2002, Tossi 2003, Mahalingam 1999, Kumar 2003, Cai 1998, Szeltner 1996a, Prabu-Jeyabalan 2002, Szeltner 1996b, Vance 1997, Louis 1999a, Hong 2000, Pillai 2001, Pettit 2002, Louis 1999b, Ventoso 2001, Hong 1998b, Wallqvist 1998, Xie 1999, Kovalevsky 2007, Tyndall 2008, Coman 2008]
- further papers [Mimoto 2008, Narendra Babu 2008, Trylska 2007, Layten 2006, Altman 2008a, Ishima 2007, Sayer 2008a, Gohda 2006, Clemente 2008, Kozisek 2007, Kona 2008, Das 2006, Chellappan 2007, Altman 2008b, Thomas 2006, Eizert 2008, Lee 2008a, Mahmoud 2008, Dekhtyar 2008, Davis 2009, Zhou 2008, Lee 2008b, Lambert-Niclot 2008, Fong 2009, Liu 2009]
- further papers [Liu 2008, Boettcher 2008, Noel 2009, Chen 2009, Miura 2009, Emmons 2008, Sayer 2008b, Moore 2008, Tojo 2010, Clayton 2009, Lee 2010, Bihani 2009, Chang 2010, Blackburn 2009, Genoni 2010, Jochim 2009, Ghosh 2010, Waibel 2009, Lu 2010, Deeb 2010, da Cunha 2009, Hu 2010, Chandra 2009, Torbeev 2009, Li 2009]
- further papers [Muratori 2009, Ghosh 2009, Bonini 2010, Mahalingam 2010, Khedkar 2010, Dirauf 2010, Chen 2010, El Dine 2009, Ramachary 2010, Nalam 2010, Vathipadiekal 2010, Kumar 2010, Castello 2009, Hilton 2010, Adachi 2009, Rhee 2010, Lentini 2010, Newell 2011, Jones 2010, Gao 2011, Deng 2011, Ghosh 2011, Ganguly 2011, Ozen 2011, He 2011]
- further papers [Hallengaerd 2011, Palese 2017, Manning 2016, Hu 2020, Potempa 2018, De Gassart 2016, Deshmukh 2017]
- South African subtype C; Human immunodeficiency virus 1 [Mosebi 2008]

References:
[Stebbins 1994] Stebbins, J.; Debouck, C. Expression systems for retroviral proteases (1994), Methods Enzymol., 241, 3-16.
[Hellen 1994] Hellen, C.U.T. Assay methods for retroviral proteases (1994), Methods Enzymol., 241, 46-58.
[von der Helm 1994] von der Helm, K.; Seelmeier, S.; Kisselev, A.; Nitschko, H. Identification, purification, and cell culture assays of retroviral proteases (1994), Methods Enzymol., 241, 89-104.
[Meek 1994] Meek, T.D.; Rodriguez, E.J.; Angeles, T.S. Use of steady state kinetic methods to elucidate the kinetic and chemical mechanisms of retroviral proteases (1994), Methods Enzymol., 241, 127-156.
[Ringe 1994] Ringe, D. X-ray structures of retroviral proteases and their inhibitor-bound complexes (1994), Methods Enzymol., 241, 157-177.
[Lin 1994] Lin, X.L.; Lin, Y.Z.; Tang, J. Relationships of human immunodeficiency virus protease with eukaryotic aspartic proteases (1994), Methods Enzymol., 241, 195-224.
[Tomasselli 1994] Tomasselli, A.G.; Heinrikson, R.L. Specificity of retroviral proteases: an analysis of viral and nonviral protein substrates (1994), Methods Enzymol., 241, 279-301.
[Vacca 1994] Vacca, J.P. Design of tight-binding inhibitors (1994), Methods Enzymol., 241, 311-334.
[Schramm 1993] Schramm, H.J.; Billich, A.; Jaeger, E.; Rucknagel, K.P.; Arnold, G.; Schramm, W. The inhibition of HIV-1 protease by interface peptides (1993), Biochem. Biophys. Res. Commun., 194, 595-600.
[Athauda 1993] Athauda, S.B.P.; Ido, E.; Arakawa, H.; Nishigai, M.; Kyushiki, H.; Yoshinaka, Y.; Takahashi, T.; Ikai, A.; Tang, J.; Takahashi, K. Entrapment and inhibition of human immunodeficiency virus proteinase by alpha 2-macroglobulin and structural changes in the inhibitor (1993), J. Biochem., 113, 742-746.
[Friedman 1993] Friedman, S.H.; DeCamp, D.L.; Sijbesma, R.P.; Srdanov, G.; Wudl, F.; Kenyon, G.L. Inhibition of the HIV-1 protease by fullerene derivatives: model building studies and experimental verification (1993), J. Am. Chem. Soc., 115, 6506-6509.
[Blundell 1990] Blundell, T.L.; Lapatto, R.; Wilderspin, A.F.; Hemmings, A.M.; Hobart, P.M.; Danley, D.E.; Whittle, P.J. The 3-D structure of HIV-1 proteinase and the design of antiviral agents for the treatment of AIDS (1990), Trends Biochem. Sci., 15, 425-430.
[Hui 1993] Hui, J.O.; Tomasselli, A.G.; Reardon, I.M.; Lull, J.M.; Brunner, D.P.; Tomich, C.S.C.; Heinrikson, R.L. Large scale purification and refolding of HIV-1 protease from Escherichia coli inclusion bodies (1993), J. Protein Chem., 12, 323-327.
[Yamazaki 1994] Yamazaki, T.; Nicholson, L.K.; Torchia, D.A.; Wingfield, P.; Stahl, S.J.; Kaufman, J.D.; Eyerman, C.J.; Hodge, C.N.; Lam, P.Y.S.; Ru, Y.; Jadhav, P.K.; Chang, C.H.; Weber, P.C. NMR and X-Ray evidence that the HIV protease catalytic aspartyl groups have an essential role in the complex formed by the protease and a non-peptide cyclic urea-based inhibitor (1994), J. Am. Chem. Soc., 116, 10791-10792.
[Kim 1994] Kim, D.H.; Lee, J.; Sung, Y.C.; Choi, K.Y. Expression and purification of HIV-1 protease utilizing a maltose binding protein (1994), Mol. Cells, 4, 79-84.
[Mildner 1994] Mildner, A.M.; Rothrock, D.J.; Leone, J.W.; Bannow, C.A.; Lull, J.M.; Reardon, I.M.; Sarcich, J.L.; Howe, W.J.; Tomich, C.S.C.; Smith, C.W.; Heinrikson, R.L.; Tomasselli, A.G. The HIV-1 protease as enzyme and substrate: mutagenesis of autolysis sites and generation of a stable mutant with retained kinetic properties (1994), Biochemistry, 33, 9405-9413.
[Beck 2002] Beck, Z.Q.; Morris, G.M.; Elder, J.H. Defining HIV-1 protease substrate selectivity (2002), Curr. Drug Targets Infect. Disord., 2, 37-50.
[Ridky 1998] Ridky, T.W.; Kikonyogo, A.; Leis, J.; Gulnik, S.; Copeland, T.; Erickson, J.; Wlodawer, A.; Kurinov, I.; Harrison, R.W.; Weber, I.T. Drug-resistant HIV-1 proteases identify enzyme residues important for substrate selection and catalytic rate (1998), Biochemistry, 37, 13835-13845.
[Swairjo 1998] Swairjo, M.A.; Towler, E.M.; Debouck, C.; Abdel-Meguid, S.S. Structural role of the 30's loop in determining the ligand specificity of the human immunodeficiency virus Protease (1998), Biochemistry, 37, 10928-10936.
[Komai 1997] Komai, T.; Yagi, R.; Suzuki-Sunagawa, H.; Ishikawa, Y.; Kasuya, A.; Miyamoto, S.; Handa, H.; Nishigaki, T. Inhibition of HIV-1 protease by oxim derivatives (1997), Biochem. Biophys. Res. Commun., 230, 557-561.
[Louis 1998] Louis, J.M.; Dyda, F.; Nashed, N.T.; Kimmel, A.R.; Davies, D.R. Hydrophilic peptides derived from the transframe region of Gag-Pol inhibit the HIV-1 protease (1998), Biochemistry, 37, 2105-2110.
[Ermolieff 1997] Ermolieff, J.; Lin, X.; Tang, J. Kinetic properties of saquinavir-resistant mutants of human immunodeficiency virus type 1 protease and their implications in drug resistance in vivo (1997), Biochemistry, 36, 12364-12370.
[Haneda 2000] Haneda, E.; Furuya, T.; Asai, S.; Morikawa, Y.; Ohtsuki, K. Biochemical characterization of casein kinase II as a protein kinase responsible for stimulation of HIV-1 protease in vitro (2000), Biochem. Biophys. Res. Commun., 275, 434-439.
[Todd 1998] Todd, M.J.; Semo, N.; Freire, E. The structural stability of the HIV-1 protease (1998), J. Mol. Biol., 283, 475-488.
[Silva 1996] Silva, A.M.; Cachau, R.E.; Sham, H.L.; Erickson, J.W. Inhibition and catalytic mechanism of HIV-1 aspartic protease (1996), J. Mol. Biol., 255, 321-346.
[Hong 1998a] Hong, L.; Zhang, C.; Hartsuck, J.A.; Foundling, S.; Tang, J. X-ray crystallographic studies of the structure-function relationships of HIV-1 protease (1998), Adv. Exp. Med. Biol., 436, 59-63.
[Ermolieff 1998] Ermolieff, J.; Lin, X.; Tang, J. The effect of substrates on the kinetics and the in vivo threshold activity of mutant HIV-1 proteases (1998), Adv. Exp. Med. Biol., 436, 47-51.
[Grobelny 1997] Grobelny, D.; Chen, Q.; Tyssen, D.; Tachedjian, G.; Sebire, K.; Buchanan, L.; Birch, C. Antiviral activity of DG-35-VII, a potent inhibitor of the protease of human immunodeficiency virus (1997), Antiviral Chem. Chemother., 8, 99-106.
[Short 2000] Short, G.F., 3rd; Laikhter, A.L.; Lodder, M.; Shayo, Y.; Arslan, T.; Hecht, S.M. Probing the S1/S1' substrate binding pocket geometry of HIV-1 protease with modified aspartic acid analogues (2000), Biochemistry, 39, 8768-8781.
[Porter 2002] Porter, D.J.; Hanlon, M.H.; Furfine, E.S. HIV-1 protease: characterization of a catalytically competent enzyme-substrate intermediate (2002), Biochemistry, 41, 1302-1307.
[Tossi 2003] Tossi, A.; Benedetti, F.; Norbedo, S.; Skrbec, D.; Berti, F.; Romeo, D. Small hydroxyethylene-based peptidomimetics inhibiting both HIV-1 and C. albicans aspartic proteases (2003), Bioorg. Med. Chem., 11, 4719-4727.
[Mahalingam 1999] Mahalingam, B.; Louis, J.M.; Reed, C.C.; Adomat, J.M.; Krouse, J.; Wang, Y.F.; Harrison, R.W.; Weber, I.T. Structural and kinetic analysis of drug resistant mutants of HIV-1 protease (1999), Eur. J. Biochem., 263, 238-245.
[Kumar 2003] Kumar, M.; Hosur, M.V. Adaptability and flexibility of HIV-1 protease (2003), Eur. J. Biochem., 270, 1231-1239.
[Cai 1998] Cai, Y.D.; Yu, H.; Chou, K.C. Artificial neural network method for predicting HIV protease cleavage sites in protein (1998), J. Protein Chem., 17, 607-615.
[Szeltner 1996a] Szeltner, Z.; Polgar, L. Rate-determining steps in HIV-1 protease catalysis. The hydrolysis of the most specific substrate (1996), J. Biol. Chem., 271, 32180-32184.
[Prabu-Jeyabalan 2002] Prabu-Jeyabalan, M.; Nalivaika, E.; Schiffer, C.A. Substrate shape determines specificity of recognition for HIV-1 protease: analysis of crystal structures of six substrate complexes (2002), Structure, 10, 369-381.
[Szeltner 1996b] Szeltner, Z.; Polgar, L. Conformational stability and catalytic activity of HIV-1 protease are both enhanced at high salt concentration (1996), J. Biol. Chem., 271, 5458-5463.
[Vance 1997] Vance, J.E.; LeBlanc, D.A.; Wingfield, P.; London, R.E. Conformational selectivity of HIV-1 protease cleavage of X-Pro peptide bonds and its implications (1997), J. Biol. Chem., 272, 15603-15606.
[Louis 1999a] Louis, J.M.; Wondrak, E.M.; Kimmel, A.R.; Wingfield, P.T.; Nashed, N.T. Proteolytic processing of HIV-1 protease precursor, kinetics and mechanism (1999), J. Biol. Chem., 274, 23437-23442.
[Hong 2000] Hong, L.; Zhang, X.C.; Hartsuck, J.A.; Tang, J. Crystal structure of an in vivo HIV-1 protease mutant in complex with saquinavir: insights into the mechanisms of drug resistance (2000), Protein Sci., 9, 1898-1904.
[Pillai 2001] Pillai, B.; Kannan, K.K.; Hosur, M.V. 1.9.ANG. X-ray study shows closed flap conformation in crystals of tethered HIV-1 PR (2001), Proteins Struct. Funct. Genet., 43, 57-64.
[Pettit 2002] Pettit, S.C.; Henderson, G.J.; Schiffer, C.A.; Swanstrom, R. Replacement of the P1 amino acid of human immunodeficiency virus type 1 Gag processing sites can inhibit or enhance the rate of cleavage by the viral protease (2002), J. Virol., 76, 10226-10233.
[Louis 1999b] Louis, J.M.; Clore, G.M.; Gronenborn, A.M. Autoprocessing of HIV-1 protease is tightly coupled to protein folding (1999), Nat. Struct. Biol., 6, 868-875.
[Ventoso 2001] Ventoso, I.; Blanco, R.; Perales, C.; Carrasco, L. HIV-1 protease cleaves eukaryotic initiation factor 4G and inhibits cap-dependent translation (2001), Proc. Natl. Acad. Sci. USA, 98, 12966-12971.
[Hong 1998b] Hong, L.; Hartsuck, J.A.; Foundling, S.; Ermolieff, J.; Tang, J. Active-site mobility in human immunodeficiency virus, type 1, protease as demonstrated by crystal structure of A28S mutant (1998), Protein Sci., 7, 300-305.
[Wallqvist 1998] Wallqvist, A.; Smythers, G.W.; Covell, D.G. A cooperative folding unit in HIV-1 protease. Implications for protein stability and occurrence of drug-induced mutations (1998), Protein Eng., 11, 999-1005.
[Xie 1999] Xie, D.; Gulnik, S.; Gustchina, E.; Yu, B.; Shao, W.; Qoronfleh, W.; Nathan, A.; Erickson, J.W. Drug resistance mutations can effect dimer stability of HIV-1 protease at neutral pH (1999), Protein Sci., 8, 1702-1707.
[Kovalevsky 2007] Kovalevsky, A.Y.; Chumanevich, A.A.; Liu, F.; Louis, J.M.; Weber, I.T. Caught in the act: the 1.5 A resolution crystal structures of the HIV-1 protease and the I54V mutant reveal a tetrahedral reaction intermediate (2007), Biochemistry, 46, 14854-14864.
[Tyndall 2008] Tyndall, J.D.; Pattenden, L.K.; Reid, R.C.; Hu, S.H.; Alewood, D.; Alewood, P.F.; Walsh, T.; Fairlie, D.P.; Martin, J.L. Crystal structures of highly constrained substrate and hydrolysis products bound to HIV-1 protease. Implications for the catalytic mechanism (2008), Biochemistry, 47, 3736-3744.
[Coman 2008] Coman, R.M.; Robbins, A.H.; Fernandez, M.A.; Gilliland, C.T.; Sochet, A.A.; Goodenow, M.M.; McKenna, R.; Dunn, B.M. The contribution of naturally occurring polymorphisms in altering the biochemical and structural characteristics of HIV-1 subtype C protease (2008), Biochemistry, 47, 731-743.
[Mimoto 2008] Mimoto, T.; Nojima, S.; Terashima, K.; Takaku, H.; Shintani, M.; Hayashi, H. Structure-activity relationships of novel HIV-1 protease inhibitors containing the 3-amino-2-chlorobenzoyl-allophenylnorstatine structure (2008), Bioorg. Med. Chem., 16, 1299-1308.
[Narendra Babu 2008] Narendra Babu, S.N.; Rangappa, K.S. Design, synthesis and structure-activity study of shorter hexa peptide analogues as HIV-1 protease inhibitors (2008), Bioorg. Med. Chem., 16, 874-880.
[Trylska 2007] Trylska, J.; Tozzini, V.; Chang, C.E.; McCammon, J.A. HIV-1 protease substrate binding and product release pathways explored with coarse-grained molecular dynamics (2007), Biophys. J., 92, 4179-4187.
[Layten 2006] Layten, M.; Hornak, V.; Simmerling, C. The open structure of a multi-drug-resistant HIV-1 protease is stabilized by crystal packing contacts (2006), J. Am. Chem. Soc., 128, 13360-13361.
[Altman 2008a] Altman, M.D.; Ali, A.; Kumar Reddy, G.S.; Nalam, M.N.; Anjum, S.G.; Cao, H.; Chellappan, S.; Kairys, V.; Fernandes, M.X.; Gilson, M.K.; Schiffer, C.A.; Rana, T.M.; Tidor, B. HIV-1 protease inhibitors from inverse design in the substrate envelope exhibit subnanomolar binding to drug-resistant variants (2008), J. Am. Chem. Soc., 130, 6099-6113.
[Ishima 2007] Ishima, R.; Torchia, D.A.; Louis, J.M. Mutational and structural studies aimed at characterizing the monomer of HIV-1 protease and its precursor (2007), J. Biol. Chem., 282, 17190-17199.
[Sayer 2008a] Sayer, J.M.; Liu, F.; Ishima, R.; Weber, I.T.; Louis, J.M. Effect of the active-site D25N mutation on the structure, stability and ligand binding of the mature HIV-1 protease (2008), J. Biol. Chem., 283, 13459-13470.
[Gohda 2006] Gohda, K. A quantitative structure-activity relationship study for structurally diverse HIV-1 protease inhibitors: Contribution of conformational flexibility to inhibitory activity (2006), J. Enzyme Inhib. Med. Chem., 21, 609-615.
[Clemente 2008] Clemente, J.C.; Robbins, A.; Grana, P.; Paleo, M.R.; Correa, J.F.; Villaverde, M.C.; Sardina, F.J.; Govindasamy, L.; Agbandje-McKenna, M.; McKenna, R.; Dunn, B.M.; Sussman, F. Design, synthesis, evaluation, and crystallographic-based structural studies of HIV-1 protease inhibitors with reduced response to the V82A mutation (2008), J. Med. Chem., 51, 852-860.
[Kozisek 2007] Kozisek, M.; Bray, J.; Rezacova, P.; Saskova, K.; Brynda, J.; Pokorna, J.; Mammano, F.; Rulisek, L.; Konvalinka, J. Molecular analysis of the HIV-1 resistance development: enzymatic activities, crystal structures, and thermodynamics of nelfinavir-resistant HIV protease mutants (2007), J. Mol. Biol., 374, 1005-1016.
[Kona 2008] Kona, J. Theoretical study on the mechanism of a ring-opening reaction of oxirane by the active-site aspartic dyad of HIV-1 protease (2008), Org. Biomol. Chem., 6, 359-365.
[Das 2006] Das, A.; Prashar, V.; Mahale, S.; Serre, L.; Ferrer, J.L.; Hosur, M.V. Crystal structure of HIV-1 protease in situ product complex and observation of a low-barrier hydrogen bond between catalytic aspartates (2006), Proc. Natl. Acad. Sci. USA, 103, 18464-18469.
[Chellappan 2007] Chellappan, S.; Kairys, V.; Fernandes, M.X.; Schiffer, C.; Gilson, M.K. Evaluation of the substrate envelope hypothesis for inhibitors of HIV-1 protease (2007), Proteins, 68, 561-567.
[Altman 2008b] Altman, M.D.; Nalivaika, E.A.; Prabu-Jeyabalan, M.; Schiffer, C.A.; Tidor, B. Computational design and experimental study of tighter binding peptides to an inactivated mutant of HIV-1 protease (2008), Proteins, 70, 678-694.
[Thomas 2006] Thomas, J.A.; Shulenin, S.; Coren, L.V.; Bosche, W.J.; Gagliardi, T.D.; Gorelick, R.J.; Oroszlan, S. Characterization of human immunodeficiency virus type 1 (HIV-1) containing mutations in the nucleocapsid protein at a putative HIV-1 protease cleavage site (2006), Virology, 354, 261-270.
[Eizert 2008] Eizert, H.; Bander, P.; Bagossi, P.; Sperka, T.; Miklossy, G.; Boross, P.; Weber, I.T.; Toezser, J. Amino acid preferences of retroviral proteases for amino-terminal positions in a type 1 cleavage site (2008), J. Virol., 82, 10111-10117.
[Lee 2008a] Lee, J.S.; Hattori, M.; Kim, J. Inhibition of HIV-1 protease and RNase H of HIV-1 reverse transcriptase activities by long chain phenols from the sarcotestas of Ginkgo biloba (2008), Planta Med., 74, 532-534.
[Mahmoud 2008] Mahmoud, K.A.; Hrapovic, S.; Luong, J.H. Picomolar detection of protease using peptide/single walled carbon nanotube/gold nanoparticle-modified electrode (2008), ACS Nano, 2, 1051-1057.
[Dekhtyar 2008] Dekhtyar, T.; Ng, T.I.; Lu, L.; Masse, S.; DeGoey, D.A.; Flosi, W.J.; Grampovnik, D.J.; Klein, L.L.; Kempf, D.J.; Molla, A. Characterization of a novel human immunodeficiency virus type 1 protease inhibitor, A-790742 (2008), Antimicrob. Agents Chemother., 52, 1337-1344.
[Davis 2009] Davis, D.A.; Tebbs, I.R.; Daniels, S.I.; Stahl, S.J.; Kaufman, J.D.; Wingfield, P.; Bowman, M.J.; Chmielewski, J.; Yarchoan, R. Analysis and characterization of dimerization inhibition of a multi-drug-resistant human immunodeficiency virus type 1 protease using a novel size-exclusion chromatographic approach (2009), Biochem. J., 419, 497-506.
[Zhou 2008] Zhou, L.; Yang, Q.; Wang, Y.; Hu, Y.; Luo, X.; Bai, D.; Li, S. Synthesis and biological evaluation of novel isopropanolamine derivatives as non-peptide human immunodeficiency virus protease inhibitors (2008), Chem. Pharm. Bull., 56, 1147-1152.
[Lee 2008b] Lee, J.S.; Miyashiro, H.; Nakamura, N.; Hattori, M. Two new triterpenes from the rhizome of Dryopteris crassirhizoma, and inhibitory activities of its constituents on human immunodeficiency virus-1 protease (2008), Chem. Pharm. Bull., 56, 711-714.
[Lambert-Niclot 2008] Lambert-Niclot, S.; Flandre, P.; Malet, I.; Canestri, A.; Soulie, C.; Tubiana, R.; Brunet, C.; Wirden, M.; Katlama, C.; Calvez, V.; Marcelin, A.G. Impact of gag mutations on selection of darunavir resistance mutations in HIV-1 protease (2008), J. Antimicrob. Chemother., 62, 905-908.
[Fong 2009] Fong, P.; McNamara, J.P.; Hillier, I.H.; Bryce, R.A. Assessment of QM/MM scoring functions for molecular docking to HIV-1 protease (2009), J. Chem. Inf. Model., 49, 913-924.
[Liu 2009] Liu, X.; Xiu, Z.; Hao, C. Drug-resistant molecular mechanism of CRF01_AE HIV-1 protease due to V82F mutation (2009), J. Comput. Aided Mol. Des., 23, 261-272.
[Liu 2008] Liu, F.; Kovalevsky, A.Y.; Tie, Y.; Ghosh, A.K.; Harrison, R.W.; Weber, I.T. Effect of flap mutations on structure of HIV-1 protease and inhibition by saquinavir and darunavir (2008), J. Mol. Biol., 381, 102-115.
[Boettcher 2008] Boettcher, J.; Blum, A.; Heine, A.; Diederich, W.E.; Klebe, G. Structural and kinetic analysis of pyrrolidine-based inhibitors of the drug-resistant Ile84Val mutant of HIV-1 protease (2008), J. Mol. Biol., 383, 347-357.
[Noel 2009] Noel, A.F.; Bilsel, O.; Kundu, A.; Wu, Y.; Zitzewitz, J.A.; Matthews, C.R. The folding free-energy surface of HIV-1 protease: insights into the thermodynamic basis for resistance to inhibitors (2009), J. Mol. Biol., 387, 1002-1016.
[Chen 2009] Chen, J.; Yang, M.; Hu, G.; Shi, S.; Yi, C.; Zhang, Q. Insights into the functional role of protonation states in the HIV-1 protease-BEA369 complex: molecular dynamics simulations and free energy calculations (2009), J. Mol. Model., 15, 1245-1252.
[Mosebi 2008] Mosebi, S.; Morris, L.; Dirr, H.W.; Sayed, Y. Active-site mutations in the South african human immunodeficiency virus type 1 subtype C protease have a significant impact on clinical inhibitor binding: kinetic and thermodynamic study (2008), J. Virol., 82, 11476-11479.
[Miura 2009] Miura, T.; Brockman, M.A.; Brumme, Z.L.; Brumme, C.J.; Pereyra, F.; Trocha, A.; Block, B.L.; Schneidewind, A.; Allen, T.M.; Heckerman, D.; Walker, B.D. HLA-associated alterations in replication capacity of chimeric NL4-3 viruses carrying gag-protease from elite controllers of human immunodeficiency virus type 1 (2009), J. Virol., 83, 140-149.
[Emmons 2008] Emmons, T.L.; Shuck, M.E.; Babcock, M.S.; Holloway, J.S.; Leone, J.W.; Durbin, J.D.; Paddock, D.J.; Prince, D.B.; Heinrikson, R.L.; Fischer, H.D.; Bienkowski, M.J.; Benson, T.E.; Tomasselli, A.G. Large-scale purification of human BACE expressed in mammalian cells and removal of the prosegment with HIV-1 protease to improve crystal diffraction (2008), Protein Pept. Lett., 15, 119-130.
[Sayer 2008b] Sayer, J.M.; Louis, J.M. Interactions of different inhibitors with active-site aspartyl residues of HIV-1 protease and possible relevance to pepsin (2008), Proteins, 75, 556-568.
[Moore 2008] Moore, M.D.; Fu, W.; Soheilian, F.; Nagashima, K.; Ptak, R.G.; Pathak, V.K.; Hu, W.S. Suboptimal inhibition of protease activity in human immunodeficiency virus type 1: effects on virion morphogenesis and RNA maturation (2008), Virology, 379, 152-160.
[Tojo 2010] Tojo, Y.; Koh, Y.; Amano, M.; Aoki, M.; Das, D.; Ghosh, A.K.; Mitsuya, H. Novel Protease Inhibitors (PIs) Containing Macrocyclic Components and 3(R),3a(S),6a(R)-bis-Tetrahydrofuranylurethane (bis-THF) That Are Potent Against Multi-PI-Resistant HIV-1 Variants In Vitro (2010), Antimicrob. Agents Chemother., 54, 3460-3470.
[Clayton 2009] Clayton, R.; Ohagen, A.; Nicol, F.; Del Vecchio, A.M.; Jonckers, T.H.; Goethals, O.; Van Loock, M.; Michiels, L.; Grigsby, J.; Xu, Z.; Zhang, Y.P.; Gutshall, L.L.; Cunningham, M.; Jiang, H.; Bola, S.; Sarisky, R.T.; Hertogs, K. Sustained and specific in vitro inhibition of HIV-1 replication by a protease inhibitor encapsulated in gp120-targeted liposomes (2009), Antiviral Res., 84, 142-149.
[Lee 2010] Lee, J.; Huh, M.S.; Kim, Y.C.; Hattori, M.; Otake, T. Lignan, sesquilignans and dilignans, novel HIV-1 protease and cytopathic effect inhibitors purified from the rhizomes of Saururus chinensis (2010), Antiviral Res., 85, 425-428.
[Bihani 2009] Bihani, S.C.; Das, A.; Prashar, V.; Ferrer, J.L.; Hosur, M.V. Resistance mechanism revealed by crystal structures of unliganded nelfinavir-resistant HIV-1 protease non-active site mutants N88D and N88S (2009), Biochem. Biophys. Res. Commun., 389, 295-300.
[Chang 2010] Chang, M.W.; Giffin, M.J.; Muller, R.; Savage, J.; Lin, Y.C.; Hong, S.; Jin, W.; Whitby, L.R.; Elder, J.H.; Boger, D.L.; Torbett, B.E. Identification of broad-based HIV-1 protease inhibitors from combinatorial libraries (2010), Biochem. J., 429, 527-532.
[Blackburn 2009] Blackburn, M.E.; Veloro, A.M.; Fanucci, G.E. Monitoring inhibitor-induced conformational population shifts in HIV-1 protease by pulsed EPR spectroscopy (2009), Biochemistry, 48, 8765-8767.
[Genoni 2010] Genoni, A.; Morra, G.; Merz, K.M.; Colombo, G. Computational study of the resistance shown by the subtype B/HIV-1 protease to currently known inhibitors (2010), Biochemistry, 49, 4283-4295.
[Jochim 2009] Jochim, A.L.; Miller, S.E.; Angelo, N.G.; Arora, P.S. Evaluation of triazolamers as active site inhibitors of HIV-1 protease (2009), Bioorg. Med. Chem. Lett., 19, 6023-6026.
[Ghosh 2010] Ghosh, A.K.; Gemma, S.; Simoni, E.; Baldridge, A.; Walters, D.E.; Ide, K.; Tojo, Y.; Koh, Y.; Amano, M.; Mitsuya, H. Synthesis and biological evaluation of novel allophenylnorstatine-based HIV-1 protease inhibitors incorporating high affinity P2-ligands (2010), Bioorg. Med. Chem. Lett., 20, 1241-1246.
[Waibel 2009] Waibel, M.; Pitrat, D.; Hasserodt, J. On the inhibition of HIV-1 protease by hydrazino-ureas displaying the N-->C=O interaction (2009), Bioorg. Med. Chem., 17, 3671-3679.
[Lu 2010] Lu, D.; Sham, Y.Y.; Vince, R. Design, asymmetric synthesis, and evaluation of pseudosymmetric sulfoximine inhibitors against HIV-1 protease (2010), Bioorg. Med. Chem., 18, 2037-2048.
[Deeb 2010] Deeb, O.; Goodarzi, M. Exploring QSARs for inhibitory activity of non-peptide HIV-1 protease inhibitors by GA-PLS and GA-SVM (2010), Chem. Biol. Drug Des., 75, 506-514.
[da Cunha 2009] da Cunha, E.F.; Sippl, W.; de Castro Ramalho, T.; Ceva Antunes, O.A.; de Alencastro, R.B.; Albuquerque, M.G. 3D-QSAR CoMFA/CoMSIA models based on theoretical active conformers of HOE/BAY-793 analogs derived from HIV-1 protease inhibitor complexes (2009), Eur. J. Med. Chem., 44, 4344-4352.
[Hu 2010] Hu, G.D.; Zhu, T.; Zhang, S.L.; Wang, D.; Zhang, Q.G. Some insights into mechanism for binding and drug resistance of wild type and I50V V82A and I84V mutations in HIV-1 protease with GRL-98065 inhibitor from molecular dynamic simulations (2010), Eur. J. Med. Chem., 45, 227-235.
[Chandra 2009] Chandra, S.; Mondal, D.; Agrawal, K.C. HIV-1 protease inhibitor induced oxidative stress suppresses glucose stimulated insulin release: protection with thymoquinone (2009), Exp. Biol. Med. (Maywood), 234, 442-453.
[Torbeev 2009] Torbeev, V.Y.; Raghuraman, H.; Mandal, K.; Senapati, S.; Perozo, E.; Kent, S.B. Dynamics of "flap" structures in three HIV-1 protease/inhibitor complexes probed by total chemical synthesis and pulse-EPR spectroscopy (2009), J. Am. Chem. Soc., 131, 884-885.
[Li 2009] Li, D.; Liu, M.S.; Ji, B.; Hwang, K.; Huang, Y. Coarse-grained molecular dynamics of ligands binding into protein: The case of HIV-1 protease inhibitors (2009), J. Chem. Phys., 130, 215102.
[Muratori 2009] Muratori, C.; Ruggiero, E.; Sistigu, A.; Bona, R.; Federico, M. Human immunodeficiency virus type 1 (HIV-1) protease inhibitors block cell-to-cell HIV-1 endocytosis in dendritic cells (2009), J. Gen. Virol., 90, 2777-2787.
[Ghosh 2009] Ghosh, A.K.; Leshchenko-Yashchuk, S.; Anderson, D.D.; Baldridge, A.; Noetzel, M.; Miller, H.B.; Tie, Y.; Wang, Y.F.; Koh, Y.; Weber, I.T.; Mitsuya, H. Design of HIV-1 protease inhibitors with pyrrolidinones and oxazolidinones as novel P1-ligands to enhance backbone-binding interactions with protease: synthesis, biological evaluation, and protein-ligand X-ray studies (2009), J. Med. Chem., 52, 3902-3914.
[Bonini 2010] Bonini, C.; Chiummiento, L.; De Bonis, M.; Di Blasio, N.; Funicello, M.; Lupattelli, P.; Pandolfo, R.; Tramutola, F.; Berti, F. Synthesis of new thienyl ring containing HIV-1 protease inhibitors: promising preliminary pharmacological evaluation against recombinant HIV-1 proteases (2010), J. Med. Chem., 53, 1451-1457.
[Mahalingam 2010] Mahalingam, A.K.; Axelsson, L.; Ekegren, J.K.; Wannberg, J.; Kihlstroem, J.; Unge, T.; Wallberg, H.; Samuelsson, B.; Larhed, M.; Hallberg, A. HIV-1 protease inhibitors with a transition-state mimic comprising a tertiary alcohol: improved antiviral activity in cells (2010), J. Med. Chem., 53, 607-615.
[Khedkar 2010] Khedkar, V.M.; Ambre, P.K.; Verma, J.; Shaikh, M.S.; Pissurlenkar, R.R.; Coutinho, E.C. Molecular docking and 3D-QSAR studies of HIV-1 protease inhibitors (2010), J. Mol. Model., 16, 1251-1268.
[Dirauf 2010] Dirauf, P.; Meiselbach, H.; Sticht, H. Effects of the V82A and I54V mutations on the dynamics and ligand binding properties of HIV-1 protease (2010), J. Mol. Model., 16, 1577-1583.
[Chen 2010] Chen, J.; Zhang, S.; Liu, X.; Zhang, Q. Insights into drug resistance of mutations D30N and I50V to HIV-1 protease inhibitor TMC-114: free energy calculation and molecular dynamic simulation (2010), J. Mol. Model., 16, 459-468.
[El Dine 2009] El Dine, R.S.; El Halawany, A.M.; Ma, C.M.; Hattori, M. Inhibition of the dimerization and active site of HIV-1 protease by secondary metabolites from the Vietnamese mushroom Ganoderma colossum (2009), J. Nat. Prod., 72, 2019-2023.
[Ramachary 2010] Ramachary, D.B.; Vijayendar Reddy, Y. A general approach to chiral building blocks via direct amino acid-catalyzed cascade three-component reductive alkylations: formal total synthesis of HIV-1 protease inhibitors, antibiotic agglomerins, brefeldin A, and (R)-gamma-hexanolide (2010), J. Org. Chem., 75, 74-85.
[Nalam 2010] Nalam, M.N.; Ali, A.; Altman, M.D.; Reddy, G.S.; Chellappan, S.; Kairys, V.; Ozen, A.; Cao, H.; Gilson, M.K.; Tidor, B.; Rana, T.M.; Schiffer, C.A. Evaluating the substrate-envelope hypothesis: structural analysis of novel HIV-1 protease inhibitors designed to be robust against drug resistance (2010), J. Virol., 84, 5368-5378.
[Vathipadiekal 2010] Vathipadiekal, V.; Umasankar, P.K.; Patole, M.S.; Rao, M. Molecular cloning, over expression, and activity studies of a peptidic HIV-1 protease inhibitor: designed synthetic gene to functional recombinant peptide (2010), Peptides, 31, 16-21.
[Kumar 2010] Kumar, P.; Lodge, R.; Trudel, N.; Ouellet, M.; Ouellette, M.; Tremblay, M.J. Nelfinavir, an HIV-1 protease inhibitor, induces oxidative stress-mediated, caspase-independent apoptosis in Leishmania amastigotes (2010), PLoS Negl. Trop. Dis., 4, e642.
[Castello 2009] Castello, A.; Franco, D.; Moral-Lopez, P.; Berlanga, J.J.; Alvarez, E.; Wimmer, E.; Carrasco, L. HIV- 1 protease inhibits Cap- and poly(A)-dependent translation upon eIF4GI and PABP cleavage (2009), PLoS ONE, 4, e7997.
[Hilton 2010] Hilton, B.J.; Wolkowicz, R. An Assay to Monitor HIV-1 Protease Activity for the Identification of Novel Inhibitors in T-Cells (2010), PLoS ONE, 5, e10940.
[Adachi 2009] Adachi, M.; Ohhara, T.; Kurihara, K.; Tamada, T.; Honjo, E.; Okazaki, N.; Arai, S.; Shoyama, Y.; Kimura, K.; Matsumura, H.; Sugiyama, S.; Adachi, H.; Takano, K.; Mori, Y.; Hidaka, K.; Kimura, T.; Hayashi, Y.; Kiso, Y.; Kuroki, R. Structure of HIV-1 protease in complex with potent inhibitor KNI-272 determined by high-resolution X-ray and neutron crystallography (2009), Proc. Natl. Acad. Sci. USA, 106, 4641-4646.
[Rhee 2010] Rhee, S.Y.; Taylor, J.; Fessel, W.J.; Kaufman, D.; Towner, W.; Troia, P.; Ruane, P.; Hellinger, J.; Shirvani, V.; Zolopa, A.; Shafer, R.W. HIV-1 protease mutations and protease inhibitor cross-resistance (2010), Antimicrob. Agents Chemother., 54, 4253-4261.
[Lentini 2010] Lentini, A.; Tabolacci, C.; Melino, S.; Provenzano, B.; Beninati, S. Post-translational modification of glutamine and lysine residues of HIV-1 aspartyl protease by transglutaminase increases its catalytic activity (2010), Biochem. Biophys. Res. Commun., 393, 546-550.
[Newell 2011] Newell, N.E. Cascade detection for the extraction of localized sequence features; specificity results for HIV-1 protease and structure-function results for the Schellman loop (2011), Bioinformatics, 27, 3415-3422.
[Jones 2010] Jones, K.L.; Holloway, M.K.; Su, H.P.; Carroll, S.S.; Burlein, C.; Touch, S.; DiStefano, D.J.; Sanchez, R.I.; Williams, T.M.; Vacca, J.P.; Coburn, C.A. Epsilon substituted lysinol derivatives as HIV-1 protease inhibitors (2010), Bioorg. Med. Chem. Lett., 20, 4065-4068.
[Gao 2011] Gao, B.L.; Zhang, C.M.; Yin, Y.Z.; Tang, L.Q.; Liu, Z.P. Design and synthesis of potent HIV-1 protease inhibitors incorporating hydroxyprolinamides as novel P2 ligands (2011), Bioorg. Med. Chem. Lett., 21, 3730-3733.
[Deng 2011] Deng, N.J.; Zheng, W.; Gallicchio, E.; Levy, R.M. Insights into the dynamics of HIV-1 protease: a kinetic network model constructed from atomistic simulations (2011), J. Am. Chem. Soc., 133, 9387-9394.
[Ghosh 2011] Ghosh, A.K.; Chapsal, B.D.; Baldridge, A.; Steffey, M.P.; Walters, D.E.; Koh, Y.; Amano, M.; Mitsuya, H. Design and synthesis of potent HIV-1 protease inhibitors incorporating hexahydrofuropyranol-derived high affinity P2 ligands: structure-activity studies and biological evaluation (2011), J. Med. Chem., 54, 622-634.
[Ganguly 2011] Ganguly, A.K.; Alluri, S.S.; Caroccia, D.; Biswas, D.; Wang, C.H.; Kang, E.; Zhang, Y.; McPhail, A.T.; Carroll, S.S.; Burlein, C.; Munshi, V.; Orth, P.; Strickland, C. Design, synthesis, and X-ray crystallographic analysis of a novel class of HIV-1 protease inhibitors (2011), J. Med. Chem., 54, 7176-7183.
[Ozen 2011] Ozen, A.; Haliloglu, T.; Schiffer, C.A. Dynamics of preferential substrate recognition in HIV-1 protease: redefining the substrate envelope (2011), J. Mol. Biol., 410, 726-744.
[He 2011] He, M.; Yang, N.; Sun, C.; Yao, X.; Yang, M. Modification and biological evaluation of novel 4-hydroxy-pyrone derivatives as non-peptidic HIV-1 protease inhibitors (2011), Med. Chem. Res., 20, 200-209.
[Hallengaerd 2011] Hallengaerd, D.; Haller, B.K.; Petersson, S.; Boberg, A.; Maltais, A.K.; Isaguliants, M.; Wahren, B.; Brave, A. Increased expression and immunogenicity of HIV-1 protease following inactivation of the enzymatic activity (2011), Vaccine, 29, 839-848.
[Palese 2017] Palese, L.L. Conformations of the HIV-1 protease A crystal structure data set analysis (2017), Biochim. Biophys. Acta, 1865, 1416-1422 .
[Manning 2016] Manning, T.; Walsh, P. The importance of physicochemical characteristics and nonlinear classifiers in determining HIV-1 protease specificity (2016), Bioengineered, 7, 65-78 .
[Hu 2020] Hu, L.; Hu, P.; Yuan, X.; Luo, X.; You, Z.H. Incorporating the coevolving information of substrates in predicting HIV-1 protease cleavage sites (2020), IEEE/ACM Trans. Comput. Biol. Bioinform., 17, 2017-2028.
[Potempa 2018] Potempa, M.; Lee, S.K.; Kurt Yilmaz, N.; Nalivaika, E.A.; Rogers, A.; Spielvogel, E.; Carter, C.W.; Schiffer, C.A.; Swanstrom, R. HIV-1 protease uses bi-specific S2/S2 subsites to optimize cleavage of two classes of target sites (2018), J. Mol. Biol., 430, 5182-5195 .
[De Gassart 2016] De Gassart, A.; Bujisic, B.; Zaffalon, L.; Decosterd, L.A.; Di Micco, A.; Frera, G.; Tallant, R.; Martinon, F. An inhibitor of HIV-1 protease modulates constitutive eIF2alpha dephosphorylation to trigger a specific integrated stress response (2016), Proc. Natl. Acad. Sci. USA, 113, E117-E126 .
[Deshmukh 2017] Deshmukh, L.; Tugarinov, V.; Louis, J.M.; Clore, G.M. Binding kinetics and substrate selectivity in HIV-1 protease-Gag interactions probed at atomic resolution by chemical exchange NMR (2017), Proc. Natl. Acad. Sci. USA, 114, E9855-E9862 .